Enzyme: CASK
Organism: Homo sapiens
Modification: phosphorylation
Protein name: Peripheral plasma membrane protein CASK

Substrates and sites (the sources may list a subunit or partner of the modifying enzyme):
CASK: Ser151 [PhosphoSite]; Ser155 [PhosphoSite]
NRXN1: Ser424 [PhosphoSite]; Ser425 [PhosphoSite]; Ser428 [PhosphoSite]; Ser1529 [PhosphoSite]; Ser1530 [PhosphoSite]; Ser1533 [PhosphoSite]